Canonical mTORC1 signaling (Human)
Organism: Homo sapiens
Type: Gene Ontology causal activity model

Steps, upstream to downstream:
1. protein-membrane adaptor activity, enabled by LAMTOR1 [direct assay: PMID 28935770, PMID 29285400]
   input: RRAGA [PMID 28935770, PMID 29285400]; RRAGC [PMID 28935770, PMID 29285400]
   occurs in: lysosomal membrane [PMID 29158492]
   part of: positive regulation of protein localization to lysosome (part of positive regulation of TORC1 signaling (part of cellular response to nutrient levels)) [PMID 28935770]
   directly positively regulates (+) step 5 (RRAGA GTP binding) [direct assay: PMID 28935770, PMID 29285400]; step 2 (RRAGC GDP binding) [direct assay: PMID 28935770, PMID 29285400]

2. GDP binding, enabled by RRAGC [direct assay: PMID 31601708, PMID 31601764]
   occurs in: lysosomal membrane [PMID 31601708]
   part of: positive regulation of TORC1 signaling (part of cellular response to nutrient levels) [PMID 31601708]
   directly positively regulates (+) step 7 (RRAGA protein-membrane adaptor activity) [direct assay: PMID 31601708, PMID 31601764]; step 6 (RRAGC protein-membrane adaptor activity) [direct assay: PMID 31601708, PMID 31601764]

3. protein-membrane adaptor activity, enabled by LAMTOR1 [direct assay: PMID 31001086]
   input: Ragulator complex [PMID 31001086]
   occurs in: lysosomal membrane [PMID 29158492]
   part of: positive regulation of protein localization to lysosome (part of positive regulation of TORC1 signaling (part of cellular response to nutrient levels)) [PMID 31001086]
   directly positively regulates (+) step 4 (Ragulator complex guanyl-nucleotide exchange factor activity) [direct assay: PMID 31001086]

4. guanyl-nucleotide exchange factor activity, enabled by Ragulator complex [direct assay: PMID 22980980, PMID 29107538]
   input: RRAGA [PMID 22980980]
   occurs in: lysosomal membrane [PMID 29158492]
   part of: positive regulation of TORC1 signaling (part of cellular response to nutrient levels) [PMID 22980980]
   directly positively regulates (+) step 5 (RRAGA GTP binding) [direct assay: PMID 22980980, PMID 29107538]

5. GTP binding, enabled by RRAGA [direct assay: PMID 31601708, PMID 31601764]
   occurs in: lysosomal membrane [PMID 31601764]
   part of: positive regulation of TORC1 signaling (part of cellular response to nutrient levels) [PMID 31601708, PMID 31601764]
   directly positively regulates (+) step 7 (RRAGA protein-membrane adaptor activity) [direct assay: PMID 31601708, PMID 31601764]; step 6 (RRAGC protein-membrane adaptor activity) [direct assay: PMID 31601708, PMID 31601764]

6. protein-membrane adaptor activity, enabled by RRAGC [direct assay: PMID 31601708]
   input: TORC1 complex [PMID 31601708]
   occurs in: lysosomal membrane [PMID 31601708]
   part of: protein localization to lysosome (part of positive regulation of TORC1 signaling (part of cellular response to nutrient levels)) [PMID 31601708]
   directly positively regulates (+) step 8 (RHEB protein serine/threonine kinase activator activity) [direct assay: PMID 31601708]

7. protein-membrane adaptor activity, enabled by RRAGA [direct assay: PMID 31601708]
   input: TORC1 complex [PMID 31601708]
   occurs in: lysosomal membrane [PMID 31601708]
   part of: protein localization to lysosome (part of positive regulation of TORC1 signaling (part of cellular response to nutrient levels)) [PMID 31601708]
   directly positively regulates (+) step 8 (RHEB protein serine/threonine kinase activator activity) [direct assay: PMID 31601708]

8. protein serine/threonine kinase activator activity, enabled by RHEB [direct assay: PMID 15854902, PMID 29236692]
   input: MTOR [PMID 15854902, PMID 29236692]
   occurs in: lysosomal membrane [PMID 24529379]
   part of: positive regulation of TORC1 signaling (part of cellular response to nutrient levels) [PMID 29236692]
   directly positively regulates (+) step 10 (MTOR protein serine/threonine kinase activity) [direct assay: PMID 15854902, PMID 29236692]; step 13 (MTOR protein serine/threonine kinase activity) [direct assay: PMID 15854902, PMID 29236692]

9. enzyme-substrate adaptor activity, enabled by RPTOR [direct assay: PMID 12747827]
   input: EIF4EBP1 [PMID 12747827]
   occurs in: lysosomal membrane [PMID 31601764]
   part of: TORC1 signaling (part of cellular response to nutrient levels) [PMID 12747827]
   directly positively regulates (+) step 10 (MTOR protein serine/threonine kinase activity) [direct assay: PMID 12747827]

10. protein serine/threonine kinase activity, enabled by MTOR [direct assay: PMID 29750193]
   input: EIF4EBP1 [PMID 29750193]
   occurs in: lysosomal membrane [PMID 30956113]
   part of: positive regulation of translational initiation (part of TORC1 signaling (part of cellular response to nutrient levels)) [PMID 29750193]
   directly negatively regulates (-) step 11 (EIF4EBP1 translation repressor activity) [direct assay: PMID 29750193]

11. translation repressor activity, enabled by EIF4EBP1 [direct assay: PMID 22578813]
   input: EIF4E [PMID 22578813]
   part of: negative regulation of translational initiation [PMID 22578813]

12. enzyme-substrate adaptor activity, enabled by RPTOR [direct assay: PMID 12150926]
   input: RPS6KB1 [PMID 12150926]
   occurs in: lysosomal membrane [PMID 31601764]
   part of: TORC1 signaling (part of cellular response to nutrient levels) [PMID 12150926]
   directly positively regulates (+) step 13 (MTOR protein serine/threonine kinase activity) [direct assay: PMID 12150926]

13. protein serine/threonine kinase activity, enabled by MTOR [direct assay: PMID 12087098, PMID 29750193]
   input: RPS6KB2 [PMID 12087098, PMID 29750193]; RPS6KB1 [PMID 29750193]
   occurs in: lysosomal membrane [PMID 30956113]
   part of: TORC1 signaling (part of cellular response to nutrient levels) [PMID 12087098]
   directly positively regulates (+) step 15 (RPS6KB2 protein serine/threonine kinase activity) [direct assay: PMID 12087098, PMID 29750193]; step 14 (RPS6KB1 protein serine/threonine kinase activity) [direct assay: PMID 12087098, PMID 29750193]

14. protein serine/threonine kinase activity, enabled by RPS6KB1 [direct assay: PMID 1922062]
   input: RPS6 [PMID 1922062]
   part of: positive regulation of translational initiation [PMID 1922062]
   directly positively regulates (+) step 16 (RPS6 structural constituent of ribosome) [direct assay: PMID 1922062]

15. protein serine/threonine kinase activity, enabled by RPS6KB2 [direct assay: PMID 29750193]
   input: RPS6 [PMID 29750193]
   part of: positive regulation of translational initiation [PMID 29750193]
   directly positively regulates (+) step 16 (RPS6 structural constituent of ribosome) [direct assay: PMID 29750193]

16. structural constituent of ribosome, enabled by RPS6 [direct assay: PMID 34314702, PMID 8706699]
   occurs in: cytosolic ribosome [PMID 8706699]
   part of: cytoplasmic translation [PMID 34314702, PMID 8706699]

Gene products: EIF4E, EIF4EBP1, LAMTOR1, MTOR, RHEB, RPS6, RPS6KB1, RPS6KB2, RPTOR, RRAGA, RRAGC